cathasterone + reduced [NADPH--hemoprotein reductase] + O2 = teasterone + oxidized [NADPH--hemoprotein reductase] + H2O + H(+)
Rhea reaction RHEA:69815

Participants:
- cathasterone: CHEBI:23057; formula C28H48O3, charge 0; SMILES CC(C)[C@H](C)C[C@H](O)[C@@H](C)[C@H]1CC[C@H]2[C@@H]3CC(=O)[C@H]4C[C@@H](O)CC[C@]4(C)[C@H]3CC[C@]12C
- reduced [NADPH--hemoprotein reductase]: GENERIC:11964; reactive part FMNH2 (CHEBI:57618)
- O2 [dioxygen]: CHEBI:15379; formula O2, charge 0; SMILES O=O
- teasterone: CHEBI:26863; formula C28H48O4, charge 0; SMILES CC(C)[C@H](C)[C@@H](O)[C@H](O)[C@@H](C)[C@H]1CC[C@H]2[C@@H]3CC(=O)[C@H]4C[C@@H](O)CC[C@]4(C)[C@H]3CC[C@]12C
- oxidized [NADPH--hemoprotein reductase]: GENERIC:11965; reactive part FMN (CHEBI:58210)
- H2O [water]: CHEBI:15377; formula H2O, charge 0; SMILES O
- H(+) [hydron]: CHEBI:15378; formula H, charge 1; SMILES [H+]
Reaction SMILES (left to right): [H][C@@]12CC(=O)[C@@]3([H])C[C@@H](O)CC[C@]3(C)[C@@]1([H])CC[C@@]1(C)[C@@]2([H])CC[C@]1([H])[C@H](C)[C@@H](O)C[C@@H](C)C(C)C.CC1=C(C)C=C2C(=C1)NC1=C(NC(=O)NC1=O)N2C[C@H](O)[C@H](O)[C@H](O)COP(=O)([O-])[O-].O=O>>[H][C@@]12CC(=O)[C@@]3([H])C[C@@H](O)CC[C@]3(C)[C@@]1([H])CC[C@@]1(C)[C@@]2([H])CC[C@]1([H])[C@H](C)[C@@H](O)[C@H](O)[C@@H](C)C(C)C.CC1=C(C)C=C2C(=C1)/N=C1/C(=O)[N-]C(=O)N=C1N2C[C@H](O)[C@H](O)[C@H](O)COP(=O)([O-])[O-].[H]O[H].[H+]
Status: approved, chemically balanced.
Cross-references: MetaCyc RXN-716; KEGG R07431

Literature: PMID:17138693
